Pathway: CTP biosynthesis via salvage pathway
Organism: Yersinia pestis

Class: Pyrimidine metabolism

Sub-pathway: CTP from cytidine
Step 1 of 3: Uridine kinase, gene udk (YPO1524), UniProt Q8ZFZ9, EC 2.7.1.48
  uridine + ATP = UMP + ADP + H(+) [RHEA:16825]
  cytidine + ATP = CMP + ADP + H(+) [RHEA:24674]
  Location: Cytoplasm
  Evidence for the pathway: by sequence model
